Relations between molecules in a Homo sapiens pathway from HumanCyc.
The pairs below are inferred automatically from reactions and complexes. Any citations are for those, not for the pair itself.

- D-erythrose is consumed under control of ADH1B, ADH1C, SORD [PMID 31511322].
- D-erythrose 4-phosphate(2-) is used to produce D-erythrose.
- D-erythrose is used to produce erythritol.
- Each of ADH1B, ADH1C, SORD controls production of erythritol [PMID 31511322].

Genes (3): ADH1B, ADH1C, SORD
Small molecules (3): D-erythrose; D-erythrose 4-phosphate(2-); erythritol

Pathway: erythritol biosynthesis II